2-((3-((4-((5-(2-((3-fluorophenyl)amino)-2-oxoethyl)-1H-pyrazol-3-yl)amino)quinazolin-7-yl)oxy)propyl)(ethyl)amino)ethyl dihydrogen phosphate
organism not stated, Comparative Toxicogenomics Database, MeSH C520647

2-((3-((4-((5-(2-((3-fluorophenyl)amino)-2-oxoethyl)-1H-pyrazol-3-yl)amino)quinazolin-7-yl)oxy)propyl)(ethyl)amino)ethyl dihydrogen phosphate results in decreased activity of protein:
- AURKB, AURKC (PMID 21128645)
